leucopelargonin
Rattus norvegicus, Comparative Toxicogenomics Database, MeSH C087775

Interactions in context:
- leucopelargonin inhibits the reaction [Carbon Tetrachloride affects the expression of CAT protein] (PMID 15900909)
- leucopelargonin inhibits the reaction [Carbon Tetrachloride affects the expression of HMGCR protein] (PMID 15900909)
- leucopelargonin inhibits the reaction [Carbon Tetrachloride affects the expression of ME1 protein] (PMID 15900909)

Effects on cell and tissue processes:
- leucopelargonin inhibits the reaction [Carbon Tetrachloride results in increased membrane lipid catabolic process], in Liver (PMID 15900909)
